Curated chemical-gene interactions, Comparative Toxicogenomics Database
Organism: organism not stated

The compound results in decreased activity of protein:
- LYN (PMID 25980585)

Interactions in context:
- [Diazepam co-treated with the compound] results in increased activity of [GABRA1 protein binds to GABRB2 protein binds to GABRG2 protein] (PMID 21699169)
- the compound results in increased activity of [GABRA1 protein binds to GABRB2 protein] (PMID 21699169)
- the compound results in increased activity of [GABRA1 protein binds to GABRB2 protein binds to GABRG2 protein] (PMID 21699169)
- the compound results in increased activity of [GABRA1 protein binds to GABRB3 protein] (PMID 21699169)
- the compound results in increased activity of [GABRA2 protein binds to GABRB2 protein] (PMID 21699169)
- the compound results in increased activity of [GABRA3 protein binds to GABRB2 protein] (PMID 21699169)
- the compound results in increased activity of [GABRA5 protein binds to GABRB2 protein] (PMID 21699169)

Compound: honokiol (MeSH C005499)
